Scgb2b26, secretoglobin, family 2B, member 26 (Mus musculus)
============================================================

Lipid-related gene in the LIPID MAPS Proteome Database (LMP004298). Gene ID 110187. UniProt Q8JZX1.

Synonyms: Abpbg26; Abpbg4; Abpg; C2d; Scgb2b4
Map Location: 7 B1 7 19.38 cM
GO component: extracellular region (TAS); extracellular space (IEA)
Domains: Allergen_Fel_d_1_chain2; Secretoglobin